Candidate Homo sapiens genes, from OCR of the figure and alias matching: COCH, LPA

Caption: Biosynthetic pathway of violacein: VioA, l-tryptophan oxidase; VioB, N-[2-(carboxylatoamino)-1,2-bis(1H-indol-3-yl)ethyl]carbamate synthase; VioC, violacein synthase; VioD, protoviolaceinate synthase; VioE, protodeoxyviolaceinate synthase.
Paper: A Golden-Gate Based Cloning Toolkit to Build Violacein Pathway Libraries in Yarrowia lipolytica. Yingjia Tong, et al. ACS Synth Biol. 2021 Jan 15;10(1):115-124. PMC7812646, F1
Pathway figure: Biosynthetic pathway of violacein: VioA, l-tryptophan oxidase; VioB, N-[2-(carboxylatoamino)-1,2-bis(1H-indol-3-yl)ethyl]carbamate synthase; VioC, violacein synthase; VioD, protoviolaceinate synthase; VioE, protodeoxyviolaceinate synthase
